benzoylmesaconine
Homo sapiens, Comparative Toxicogenomics Database, MeSH C085283

Interactions in context:
- ABCB1 protein results in increased transport of benzoylmesaconine (PMID 23200901)
- [Cyclosporine results in decreased activity of ABCB1 protein] which results in decreased transport of benzoylmesaconine (PMID 23200901)
- [Verapamil results in decreased activity of ABCB1 protein] which results in decreased transport of benzoylmesaconine (PMID 23200901)
- [verlukast results in decreased activity of ABCC2 protein] which results in decreased transport of benzoylmesaconine (PMID 23200901)
